MNXR112491: 4-(beta-D-glucosyloxy)benzoate glucohydrolase

Reaction: D-glucose + 4-hydroxybenzoate = 4-(beta-D-glucosyloxy)benzoate + H2O
Mass and charge balanced.
Compounds:
- D-glucose (MNXM1364061; chebi:4167), C6H12O6, charge 0, SMILES OC[C@H]1OC(O)[C@H](O)[C@@H](O)[C@@H]1O
- 4-hydroxybenzoate (MNXM164; chebi:17879), C7H5O3, charge -1, SMILES O=C([O-])C1=CC=C(O)C=C1
- 4-(beta-D-glucosyloxy)benzoate (MNXM3859; chebi:11935), C13H15O8, charge -1, SMILES O=C([O-])C1=CC=C(O[C@@H]2O[C@H](CO)[C@@H](O)[C@H](O)[C@H]2O)C=C1
- H2O (WATER; mnx:WATER), H2O, charge 0, SMILES [H]O[H]
EC numbers: 3.2.1.-

The same reaction in each source database:
- KEGG R09039 (4-(beta-D-glucosyloxy)benzoate glucohydrolase): 4-(beta-D-Glucosyloxy)benzoate + H2O <=> 4-Hydroxybenzoate + D-Glucose
- ModelSEED rxn15907 (4-(beta-D-glucosyloxy)benzoate glucohydrolase; R09039): H2O + 4-(beta-D-Glucosyloxy)benzoate = D-Glucose + 4-Hydroxybenzoate
